menthol biosynthesis

Organisms with evidence: Mentha x piperita, Mentha spicata
Source: PlantCyc 17.0

Identifier: PWY-3061
Pathway class: Monoterpenoid Biosynthesis
Linked pathways: geranyl pyrophosphate -> geranyl pyrophosphate biosynthesis
Expected taxonomic range: Lamiaceae
References: PMID 15542490

Summary:
Monoterpenoids, the main volatile components in essential oils, have been used historically in the food, perfume and pharmaceutical industries because of their culinary, fragrance and antimicrobial properties. Commercially, menthol is one of the most valuable monoterpenes. The essential oils of the genus Mentha (mint) occurs in the peltate glandular trichomes. The monoterpene constituents of the essential oils of mint are distinguished by the position of oxygenation on the p-menthane ring. Of the agronomically important mints, peppermint (M. piperita L.) produces almost exclusively monoterpenes bearing an oxygen function at position C-3 such as menthol (responsible for the cooling sensation of peppermint), whereas spearmint types such as native spearmint (M. spicata L.) and Scotch spearmint (M. gentilis var cardiaca) produce almost exclusively monoterpenes bearing an oxygen function at position C-6, typified by carvone (responsible for the typical spearmint note). The biosynthesis of p-menthane monoterpenes in Mentha species proceeds from geranyl pyrophosphate via the cyclic olefin limonene. Biosynthetic investigations have demonstrated that regiospecificity is established very early on the monoterpene biosynthesis pathways in which (-)-4S-limonene, the common precursor of both oxygenated series, undergoes cytochrome P450-mediated hydroxylation at C-3 to yield (-)-trans-isopiperitenol or at C-6 to afford (-)-trans-carveol. The remaining enzymatic machinery responsible for the subsequent redox transformations of isopiperitenol to menthol is present in both peppermint and spearmint species; however, carveol is a poor substrate for these reactions, with the consequence that only the dehydrogenation product, carvone, accumulates in spearmint types Typically, superior oils of peppermint contain high quantities of menthol, moderate amounts of menthone and low levels of pulegone and menthofurane (both of which are undesirable for their hepatotoxicity in humans). In the final reductive step of the menthol biosynthesis pathway, (-)-menthone and (+)-isomenthone are reduced to (-)-menthol and (+)-neoisomenthol, respectively, by MMR and to (+)-neomenthol and (+)-isomenthol by MNR; the latter three monoterpenol isomers are minor constituents of peppermint oil.

Reaction steps:
1. geranyl pyrophosphate => (4S)-limonene + pyrophosphate (EC 4.2.3.16; 4.2.3.16-RXN)
   enzyme: limonene synthase [Abies grandis], encoded by f-δsel1 (AG4); evidence: PMID 9442047. Note: δ-Selinene synthase is primarily involved in the biosynthesis of sesquiterpenes in Abies grandis (Grand Fir) but has been shown to produce a range of monoterpenes when incubated in the presence of geranyl diphosphate. Sesquiterpenes detected (in decreasing amounts): (+)-δ-selinene (25.3%), (E,E)-germacrene B (17.4%), guaia-6,9-diene (9.7%), germacrene A (6.7%), (+)-δ-amorphene (6.4%), germacrene C (3.4%), (-)-α-amorphene (2.7%), α-selinene (1.7%), (-)-β-caryophyllene (1.5%), (+)-δ-cadinene (1.4%), (Z,E)-germacrene B (1.3% tentative assignment), seli-3,7(11)-diene (1.2%), (-)-germacrene D (0.8%), α-humulene (0.7%), (S)-β-bisabolene (0.7%), sibirene (0.7%), α-guaiene (0.2%), (+)-α-cadinene (0.2%), α-ylangene (0.1%) and α-copaene (0.1%). Several additional unknown sesquiterpenes were detected in minor amounts (less than 1%). Monoterpenes detected (in decreasing amounts): (4S)-limonene (41.2%), (Z)-β-ocimene (22.4%), β-myrcene (15.1%), terpinolene (9.3%), (E)-β-ocimene (6.0%), α-terpinene (3.6%), γ-terpinene (2.4%) and several others detected in minor amounts (less than 1%).
   enzyme: limonene synthase [Abies grandis], encoded by g-lim1; evidence: PMID 9268308. Note: A cDNA clone was isolated from the stem tissue of Grand fir (Abies grandis) saplings. The cDNA cloned and expressed into E. coli where was tested for its terpene synthase activity in the presence of geranyl pyrophosphate, (2E,6E)-farnesyl pyrophosphate and geranylgeranyl pyrophosphate. Of the three tested substrates, only geranyl pyrophosphate amounted any detectable product. The main product catalyzed by the enzyme is (4S)-limonene, however, smaller amounts of (-)-β-pinene, (-)-α-pinene and (-)-β-phellandrene were also found [optical pure standards were not available for the confirmation of the β-phellandrene enantiomeric form; stereochemical considerations however suggested it to be in the (-)-(4S) form].
   enzyme: limonene synthase [Abies grandis], encoded by f-γhum (AG5); evidence: PMID 9442047. Note: γ-Humulene synthase is primarily involved in the biosynthesis of sesquiterpenes in Abies grandis (Grand Fir) but has been shown to produce a range of monoterpenes when incubated in the presence of geranyl diphosphate. Sesquiterpenes detected (in decreasing amounts): γ-humulene (28.6%), sibirene (15.1%), longifolene (11.8%), β-himachalene (7.2%), γ-himachalene (5.8%), α-himachalene (4.8%), (S)-β-bisabolene (3.9%), α-longipinene (3.4%), (+)-sativene (3.1%), α-ylangene (2.7%), β-gurjunene (2.0%), (E) γ-bisabolene (1.9%), β-longipinene (1.5%), (E)-β-farnesene (1.3%). A large number of sesquiterpenes produced in small amounts were also detected: α-cubebene (0.9%), (+)-δ-amorphene (0.5%), (-)-α-amorphene (0.5%), β-ylangene (0.3%), longicyclene (0.2%), α-cubebene (0.1%), (-)-β-cubebene (0.1%), α-copaene (0.1%), (Z,E)-germacrene B (0.1%), and cyclosativene (<0.1%). Twenty-six additional sesquiterpenes in amounts below 1% were detected. Monoterpenes detected (in decreasing amounts): (4S)-limonene (65%), terpinolene (21%), β-myrcene (9%), (E)-β-ocimene (5%) and several other detected in minor amounts (less than 1%).
   enzyme: limonene synthase [Mentha spicata], encoded by LC; evidence: PMID 8226816. Note: The committing step in the biosynthesis of monoterpenes in mint species is the cyclization of geranyl pyrophosphate to the olefin (-)-4S-limonene. This enzyme seemingly catalyzes a slow, possibly rate-limiting, step of monoterpene biosynthesis in Mentha.
   enzyme: limonene synthase [Mentha x piperita], gene not recorded; evidence: PMID 1559995. Note: The committing step in the biosynthesis of monoterpenes in mint species is the cyclization of geranyl pyrophosphate to the olefin (-)-4S-limonene. This enzyme seemingly catalyzes a slow, possibly rate-limiting, step of monoterpene biosynthesis in Mentha.
   enzyme: limonene synthase [Abies grandis], encoded by g-teo (AG9); evidence: PMID 10441373. Note: Terpinolene synthase is primarily involved in the biosynthesis of a range of monoterpenes in Abies grandis (Grand Fir). The monoterpenes detected were (in decreasing amounts): terpinolene (42%), (-)-α-pinene (18%), (4S)-limonene (11%), (-)-β-pinene (10%), and several other detected in minor amounts (less than 5%).
   enzyme: limonene synthase [Arabidopsis thaliana], encoded by TPS10 (AT2G24210); evidence: PMID 10700382. Note: Partial protein lacking the first 36 amino acids of the polypeptide. These 36 acids are postulated to be part of the targeting signal. Therefore the truncation does not affect the mature protein studied in E.coli. β-Myrcene is the main conversion product catalyzed by TPS10 (56%), followed by (E)-β-ocimene (20%) and minor amounts of cyclic monoterpenes (each less than 5%): limonene, 2-carene and tricyclene.
   enzyme: limonene synthase [Picea abies], encoded by TPS-Car; evidence: PMID 12602896. Note: A cDNA clone was isolated from young developing shoots and foliage of Norway spruce (Picea abies L. Karst). The cDNA cloned and expressed into E. coli where it was tested for its terpene synthase activity in the presence of geranyl pyrophosphate, (2E,6E)-farnesyl pyrophosphate and geranylgeranyl pyrophosphate. Of the three tested substrates, only geranyl pyrophosphate amounted any detectable product: (+)-3-carene (77.7%), terpinolene (11%), sabinene (5%), β-myrcene (3%), γ-terpinene (1%), (-)-α-pinene (0.9%), (-)-β-phellandrene (0.7%), α-terpinene (0.6%), (4S)-limonene (0.4%).
   enzyme: limonene synthase [Abies grandis], encoded by g-pin2 (AG11); evidence: PMID 10441373. Note: (-)-Limonene synthase/(-)-α-pinene synthase is primarily involved in the biosynthesis of a range of monoterpenes in Abies grandis (Grand Fir). The monoterpenes detected were (in decreasing amounts): (4S)-limonene (35%), (-)-α-pinene (24%), (-)-β-phellandrene (20%), (-)-β-pinene (11%), sabinene (10%), and several other detected in minor amounts (less than 5%).
   enzyme: (4S)-limonene synthase [Arabidopsis thaliana], encoded by AT3G25810
   enzyme: fenchol synthase [Ocimum basilicum], encoded by FES; evidence: PMID 15516500. Note: A cDNA clone was isolated from Ocimum bascilicum. This was recombinantly expressed in E.coli and the protein was characterized. The cDNA encodes a protein sequence which is 95.1% identitical to β-myrcene synthase. The gene was named FES and it catalyzes the formation of fenchol, a-pinene, limonene, and one additional unidentified monoterpene.
   enzyme: limonene synthase [Picea abies], encoded by TPS-Pin; evidence: PMID 15310829. Note: A cDNA clone was isolated from the shoots of Norway spruce (Picea abies L. Karst) seedlings. The cDNA cloned and expressed into E. coli where was tested for its terpene synthase activity in the presence of geranyl pyrophosphate, (2E,6E)-farnesyl pyrophosphate and geranylgeranyl pyrophosphate. Of the three tested substrates, only geranyl pyrophosphate amounted any detectable product. The enzyme predominantly catalyzed the formation (-)-β-pinene (57.1%), (-)-α-pinene (27.4%), (-)-β-phellandrene (11%), β-myrcene (2.1%), and trace amounts of (4R)-limonene (0.7%), (+)-α-pinene (0.7%), (+)-β-pinene (0.6%), (4S)-limonene (0.4%).
   enzyme: limonene synthase [Picea abies], encoded by TPS-Lim; evidence: PMID 15310829. Note: A cDNA clone was isolated from the shoots of Norway spruce (Picea abies L. Karst) seedlings. The cDNA cloned and expressed into E. coli where it was tested for its terpene synthase activity in the presence of geranyl pyrophosphate, (2E,6E)-farnesyl pyrophosphate and geranylgeranyl pyrophosphate. In the presence of geranyl pyrophosphate, the enzyme predominantly catalyzed the formation (4S)-limonene (87.8%) with small amount of β-myrcene (5.2%), (-)-α-pinene (4.4%), (4R)-limonene (2.1%), and (-)-β-pinene (0.5%).
   enzyme: limonene synthase [Abies grandis], encoded by g-cam (AG6); evidence: PMID 10441373. Note: (-)-(1S,4R)-Camphene synthase is primarily involved in the biosynthesis of a range of monoterpenes in Abies grandis (Grand Fir). The monoterpenes detected were (in decreasing amounts): (-)-camphene (54%), (-)-α-pinene (32%), (4S)-limonene (7%), and several other detected in minor amounts (less than 5%).
   enzyme: limonene synthase [Abies grandis], encoded by g-βphe (AG8); evidence: PMID 10441373. Note: (-)-(4S)-β-Phellandrene synthase is primarily involved in the biosynthesis of a range of monoterpenes in Abies grandis (Grand Fir). The monoterpenes detected were (in decreasing amounts): (-)-β-phellandrene (52%), (-)-β-pinene (34%), (-)-α-pinene (9%), (4S)-limonene (6%), and several other detected in minor amounts (less than 5%).
   enzyme: limonene synthase [Arabidopsis thaliana], encoded by TPS-Cin (AT3G25820); evidence: PMID 15299125. Note: The main product of the conversion of geranyl-PP by TPS-Cin is the monoterpene 1,8-cineole (52%). This enzyme is however also able to calalyze the biosynthesis of several additional monoterpenes, albeit in minor quantities: sabinene (14.5%), myrcene (13.3%), β-pinene (7.8%), limonene (4%), α-terpineol (2.4%), α-pinene (1.9%), terpinolene (0.8%) and α-thujene (0.6%).
2. (4S)-limonene + a reduced [NADPH-hemoprotein reductase] + dioxygen => (-)-trans-isopiperitenol + an oxidized [NADPH-hemoprotein reductase] + H2O (EC 1.14.14.99; --LIMONENE-3-MONOOXYGENASE-RXN)
   enzyme: (-)-limonene-3-hydroxylase [Mentha x piperita], encoded by PM17; evidence: PMID 10415126. Note: Limonene-3-hydroxylase is a cytochrome P450 oxygenase responsible for the hydroxylation at position C-3 of (-)-limonene to produce (-)-trans-isopiperitenol. This C-3 hydroxylation occurs early in and is characteristic of the monoterpenoid metabolism of peppermint.
   enzyme: (-)-limonene-3-hydroxylase [Mentha x piperita], encoded by PM2; evidence: PMID 10415126, 14599518. Note: Limonene-3-hydroxylase is a cytochrome P450 oxygenase responsible for the hydroxylation at position C-3 of (-)-limonene to produce (-)-trans-isopiperitenol. This C-3 hydroxylation occurs early in and is characteristic of the monoterpenoid metabolism of peppermint.
   enzyme: (-)-limonene-3-hydroxylase [Perilla frutescens], encoded by GI:289466125; evidence: PMID 20079506. Note: A cDNA clone was isolated from peltate gland cells of Perilla frutescens trichomes. The cDNA was recombinantly expressed in E.coli and the protein was characterized. This protein was found to be a cytochrome P450 hydroxylase. The enzyme catalyzes hydroxylation of (-)-(4S)-limonene at the C3, C6 or C7 positions, resulting in the formation of (-)-trans-isopiperitenol (33%), (4R,6S)-trans-carveol (14%) and (-)-perillyl alcohol (53%), respectively.
3. NAD+ + (-)-trans-isopiperitenol => NADH + (-)-isopiperitenone (EC 1.1.1.223; ISOPIPERITENOL-DEHYDROGENASE-RXN)
   enzyme: (-)-isopiperitenol/(-)-carveol dehydrogenase [Mentha x piperita], gene not recorded; evidence: PMID 15734920. Note: Following hydroxylation of limonene at position C-3 or C-6 to form (-)-trans-isopiperitenol and (-)-trans- carveol, respectively, the enzyme (-)-isopiperitenol/(-)-carveol dehydrogenase (ISPD) converts the alcohol substrates to their corresponding ketones, i.e. (-)-isopiperitenone and (-)-carvone. This enzyme was shown to be active both in peppermint and spearmint, which has little consequence in planta since peppermint produces only isopiperitenol and spearmint only carveol. ISPD belongs to the ubiquitous SDR superfamily that exhibits diverse substrate utilization. A number of conserved motifs between members of this family and ISPD have been found of which the GXXXGXG coenzyme-binding motif and a conserved Asp at position 41 of ISPD is indicative of a preference for NAD(H) over NADP(H).
4. (-)-isopiperitenone + NADPH + H+ => (+)-cis-isopulegone + NADP+ (EC 1.3.1.82; RXN-5161)
   enzyme: (-)-isopiperitenone reductase [Mentha x piperita], encoded by ISPR; evidence: PMID 13679086. Note: The enzyme (-)-isopiperitenone reductase catalyzes the conversion of (-)-isopiperitenone to (+)-cis-isopulegone. This reaction was shown to require NADPH, for which NADH is only a poor substitute (20% efficiency compared to NADPH). This enzyme is highly regioselective for the reduction of the endocyclic 1,2-double bond of p-menthadien-3-ones. Moreover it is highly stereoselective in the reduction of this bond to deliver only the 1R-configured product.
5. (+)-cis-isopulegone <=> (+)-pulegone (EC 5.3.3; RXN-5162)
   no enzyme is linked to this step in the database
6. (+)-pulegone + NADPH + H+ => (+)-isomenthone + NADP+ (EC 1.3.1.81; RXN-5164)
   enzyme: (+)-pulegone reductase [Mentha x piperita], encoded by PR; evidence: PMID 13679086. Note: Although pulegone reductase is highly regioselective for the reduction of the exocyclic 4(8)-double bond of p-menthen-3-one derivatives, it is not highly stereoselective in the reduction of isopropylidene function as it allows the conversion of (+)-pulegone to (-)-menthone as well as (+)-isomenthone. The enzyme was purified both in its native and E.coli-expressed forms. (+)-Pulegone reductase catalyzes the reduction of (+)-pulegone to produce (-)-menthone and (+)-isomenthone in a 70:30 ratio (native) and 55:45 ratio (E-coli-expressed). Moreover the enzyme was unable to utilize (in the presence of NADPH) either (-)-isopeperitone or (+)-cis-isopulegone. When tested in the presence of NADP+, the reaction was shown to be irreversible. The characteristics of the native form are as follow: Km 1.0 μM for (+)-pulegone and 46 μM for NADPH, pH optimum 5.0 (with 70% of maximal activity at pH 4.5 and 6.5). Comparatively, those of the E.coli-expressed protein are as follow: Km 2.3 μM for (+)-pulegone and 6.9 μM for NADPH, pH optimum 5.0 (with 50% of maximal activity at pH 4.5 and 6.5). The native enzyme was characterized as labile and possibly kinetically compromised, while the expressed protein was labile in dilute solution and stable for several weeks if frozen.
7. H+ + (+)-isomenthone + NADPH => (+)-isomenthol + NADP+ (RXN-5165)
   enzyme: neomenthol dehydrogenase [Mentha x piperita], encoded by MNR; evidence: PMID 15728344. Note: Recombinant menthone:(+)-neomenthol reductase (MNR) yields 94% neomenthol and 6% menthol when menthone is used as substrate. When isomenthone is used as substrate, it yields 86% isomenthol and 14% neoisomenthol.
   enzyme: menthol dehydrogenase [Mentha x piperita], encoded by MMR; evidence: PMID 15728344. Note: Recombinant menthone:(-)-(3R)-menthol reductase (MMR) yields 95% menthol and 5% neomenthol when menthone is used as substrate. When isomenthone is used as substrate, it yields 87% neoisomenthol and 13% isomenthol.
8. H+ + (+)-isomenthone + NADPH => (+)-neoisomenthol + NADP+ (RXN-5166)
   enzyme: neomenthol dehydrogenase [Mentha x piperita], encoded by MNR; evidence: PMID 15728344. Note: Recombinant menthone:(+)-neomenthol reductase (MNR) yields 94% neomenthol and 6% menthol when menthone is used as substrate. When isomenthone is used as substrate, it yields 86% isomenthol and 14% neoisomenthol.
   enzyme: menthol dehydrogenase [Mentha x piperita], encoded by MMR; evidence: PMID 15728344. Note: Recombinant menthone:(-)-(3R)-menthol reductase (MMR) yields 95% menthol and 5% neomenthol when menthone is used as substrate. When isomenthone is used as substrate, it yields 87% neoisomenthol and 13% isomenthol.
   follows step 6
9. (+)-pulegone + NADPH + H+ => (-)-menthone + NADP+ (EC 1.3.1.81; RXN-5163)
   enzyme: (+)-pulegone reductase [Mentha x piperita], encoded by PR; evidence: PMID 13679086. Note: Although pulegone reductase is highly regioselective for the reduction of the exocyclic 4(8)-double bond of p-menthen-3-one derivatives, it is not highly stereoselective in the reduction of isopropylidene function as it allows the conversion of (+)-pulegone to (-)-menthone as well as (+)-isomenthone. The enzyme was purified both in its native and E.coli-expressed forms. (+)-Pulegone reductase catalyzes the reduction of (+)-pulegone to produce (-)-menthone and (+)-isomenthone in a 70:30 ratio (native) and 55:45 ratio (E-coli-expressed). Moreover the enzyme was unable to utilize (in the presence of NADPH) either (-)-isopeperitone or (+)-cis-isopulegone. When tested in the presence of NADP+, the reaction was shown to be irreversible. The characteristics of the native form are as follow: Km 1.0 μM for (+)-pulegone and 46 μM for NADPH, pH optimum 5.0 (with 70% of maximal activity at pH 4.5 and 6.5). Comparatively, those of the E.coli-expressed protein are as follow: Km 2.3 μM for (+)-pulegone and 6.9 μM for NADPH, pH optimum 5.0 (with 50% of maximal activity at pH 4.5 and 6.5). The native enzyme was characterized as labile and possibly kinetically compromised, while the expressed protein was labile in dilute solution and stable for several weeks if frozen.
   follows step 5
10. H+ + (-)-menthone + NADPH => NADP+ + (-)-menthol (EC 1.1.1.207; --MENTHOL-DEHYDROGENASE-RXN)
   enzyme: (-)-menthol dehydrogenase [Arabidopsis thaliana], encoded by SDR1 (AT3G61220); located in cytosol; evidence: PMID 18599651, 21169366. Note: CytADR/SDR1 is an aldehyde reductase (ADR) that catalyzes the reduction of the carbonyl groups on saturated and alpha,beta-unsaturated aldehydes with 5 or more carbons in vitro. It also shows some in vitro reductase activity against menthone and dehydrogenase activity with neomenthol, however, these compounds are not likely to represent physiological substrates because they may not occur naturally in Arabidopsis thaliana. CytADR is a member of the short-chain dehydrogenase/reductase (SDR) family of proteins. When expressed in E.coli, this enzyme can be purified as a monomer. GFP-tagged CytADR appears to localize to the cytoplasm where it likely helps to detoxify reactive carbonyls. The enzyme might also play a role in various plant defense responses based on the aberrant phenotypes of sdr1 mutant plants. Two chloroplastic ADRs, AT1G54870 and ChlADR, as well as a second putative cytosolic ADR in Arabidopsis thaliana with similar enzymatic activity have also been characterized.
   enzyme: neomenthol dehydrogenase [Mentha x piperita], encoded by MNR; evidence: PMID 15728344. Note: Recombinant menthone:(+)-neomenthol reductase (MNR) yields 94% neomenthol and 6% menthol when menthone is used as substrate. When isomenthone is used as substrate, it yields 86% isomenthol and 14% neoisomenthol.
   enzyme: menthol dehydrogenase [Mentha x piperita], encoded by MMR; evidence: PMID 15728344. Note: Recombinant menthone:(-)-(3R)-menthol reductase (MMR) yields 95% menthol and 5% neomenthol when menthone is used as substrate. When isomenthone is used as substrate, it yields 87% neoisomenthol and 13% isomenthol.
11. H+ + NADPH + (-)-menthone => NADP+ + (+)-neomenthol (EC 1.1.1.208; +-NEOMENTHOL-DEHYDROGENASE-RXN)
   enzyme: (+)-neomenthol dehydrogenase [Arabidopsis thaliana], encoded by SDR1 (AT3G61220); located in cytosol; evidence: PMID 18599651, 21169366. Note: CytADR/SDR1 is an aldehyde reductase (ADR) that catalyzes the reduction of the carbonyl groups on saturated and alpha,beta-unsaturated aldehydes with 5 or more carbons in vitro. It also shows some in vitro reductase activity against menthone and dehydrogenase activity with neomenthol, however, these compounds are not likely to represent physiological substrates because they may not occur naturally in Arabidopsis thaliana. CytADR is a member of the short-chain dehydrogenase/reductase (SDR) family of proteins. When expressed in E.coli, this enzyme can be purified as a monomer. GFP-tagged CytADR appears to localize to the cytoplasm where it likely helps to detoxify reactive carbonyls. The enzyme might also play a role in various plant defense responses based on the aberrant phenotypes of sdr1 mutant plants. Two chloroplastic ADRs, AT1G54870 and ChlADR, as well as a second putative cytosolic ADR in Arabidopsis thaliana with similar enzymatic activity have also been characterized.
   enzyme: neomenthol dehydrogenase [Mentha x piperita], encoded by MNR; evidence: PMID 15728344. Note: Recombinant menthone:(+)-neomenthol reductase (MNR) yields 94% neomenthol and 6% menthol when menthone is used as substrate. When isomenthone is used as substrate, it yields 86% isomenthol and 14% neoisomenthol.
   enzyme: menthol dehydrogenase [Mentha x piperita], encoded by MMR; evidence: PMID 15728344. Note: Recombinant menthone:(-)-(3R)-menthol reductase (MMR) yields 95% menthol and 5% neomenthol when menthone is used as substrate. When isomenthone is used as substrate, it yields 87% neoisomenthol and 13% isomenthol.
   follows step 9
12. (+)-pulegone + a reduced [NADPH-hemoprotein reductase] + dioxygen => (+)-menthofuran + an oxidized [NADPH-hemoprotein reductase] + H2O (EC 1.14.14.143; 1.14.13.104-RXN)
   enzyme: (+)-menthofuran synthase [Mentha x piperita], encoded by MFS; evidence: PMID 11396930, 14623962. Note: Menthofurane is an undesirable monoterpenoid component of peppermint essential oil that is derived from the α,β-unsaturated ketone (+)-pulegone. It is also found in Mentha pulegium essential oil (Pennyroyal, which is used as abortifacient and whose unregulated use often leads to severe toxic reactions ). The conversion of (+)-pulegone to (+)-menthofurane is performed by a (+)-menthofurane synthase which bears the hallmarks of NADPH-cytochrome P450 reductases. This enzyme is NADPH- and O2-dependent.
   follows step 5

Genes (24): f-δsel1, g-lim1, f-γhum, LC, g-teo, TPS10, TPS-Car, g-pin2, AT3G25810, FES, TPS-Pin, TPS-Lim, g-cam, g-βphe, TPS-Cin, PM17, PM2, GI:289466125, ISPR, PR, MNR, MMR, SDR1, MFS
